Pathway figure: Biosynthetic Pathway to Scopoletin and Scopolin.Scopoletin synthesis involves the first catalytic steps of the phenylpropanoid pathway, leading to p-coumaric acid
Paper: Downregulation of a Pathogen-Responsive Tobacco UDP-Glc:Phenylpropanoid Glucosyltransferase Reduces Scopoletin Glucoside Accumulation, Enhances Oxidative Stress, and Weakens Virus Resistance. Julie Chong, et al. Plant Cell. 2002 May;14(5):1093-1107. PMC150609, F1

Caption: Biosynthetic Pathway to Scopoletin and Scopolin.Scopoletin synthesis involves the first catalytic steps of the phenylpropanoid pathway, leading to p-coumaric acid. Ferulic acid has been demonstrated as a scopoletin precursor in cultured tobacco cells (); however, specific enzymes of scopoletin biosynthesis are not known. In vitro, scopoletin is glucosylated very efficiently by TOGT (). C4H, cinnamate 4-hydroxylase.
